ATP5MG (Homo sapiens): relations recorded in HumanCyc
Pathway Commons derived these pairs by rule from the database's reactions. Any PMIDs belong to those reactions, and may not test the pair.

ATP5MG catalyses a step that follows the step catalysed by AK1 [PMID 12110673]; AK2 [PMID 195572, 8843353, 9434148, 11485571, 11959398, 12110673 and 1 more]; AK3 [PMID 11485571, 11959398, 12110673, 15528193]; AK4 [PMID 12110673]; AK5 [PMID 10215863, 12110673]; AK7 [PMID 12110673]; AK8 [PMID 12110673]; DNM1 [PMID 12110673]; DNM1L [PMID 12110673]; DNM2 [PMID 12110673]; DNM3 [PMID 12110673]; GUK1 [PMID 8663313, 12110673]; LHPP [PMID 12110673]; LSG1 [PMID 12110673]; MTG1 [PMID 12110673]; NADK [PMID 11594753, 12110673]; NAXD [PMID 12110673, 21994945]; NME1 [PMID 9924799, 12110673]; NME2 [PMID 9924799, 12110673]; NME2P1 [PMID 12110673]; NME3 [PMID 12110673]; NME4 [PMID 9098850, 9099850, 11959398, 12110673, 15528193]; NME5 [PMID 12110673]; NME6 [PMID 12110673]; NME7 [PMID 12110673].
ATP5MG catalyses a step that follows the step catalysed by NOCT [PMID 12110673, 31147539]; NTPCR [PMID 12110673, 17291528]; PPA1 [PMID 12110673]; PPA2 [PMID 12110673]; PRUNE1 [PMID 12110673].
ATP5MG catalyses a step that precedes the step catalysed by ADCY1 [PMID 12110673]; ADCY10 [PMID 12110673]; ADCY2 [PMID 12110673]; ADCY3 [PMID 12110673]; ADCY4 [PMID 12110673]; ADCY5 [PMID 12110673]; ADCY6 [PMID 12110673]; ADCY7 [PMID 12110673]; ADCY8 [PMID 12110673]; ADCY9 [PMID 12110673]; CGAS [PMID 12110673, 30007416]; ENTPD1 [PMID 8529670, 8955160, 12110673]; ENTPD3 [PMID 12110673]; ENTPD8 [PMID 12110673]; NADK [PMID 11594753, 12110673]; NME1 [PMID 9924799, 12110673]; NME2 [PMID 9924799, 12110673]; NME2P1 [PMID 12110673]; NME3 [PMID 12110673]; NME4 [PMID 9098850, 9099850, 11959398, 12110673, 15528193]; NME5 [PMID 12110673]; NME6 [PMID 12110673]; NME7 [PMID 12110673]; OAS1 [PMID 3753689, 12110673]; OAS2 [PMID 3350819, 12110673].
ATP5MG catalyses a step that precedes the step catalysed by OAS3 [PMID 3350819, 9880533, 12110673].